Curated chemical-gene interactions, Comparative Toxicogenomics Database
Organism: Homo sapiens

Interactions in context:
- ABCC4 protein results in increased transport of the compound (PMID 17939016)

Compound: Pipemidic Acid (MeSH D010876)
